Ligand: LRFN5
Organism: Homo sapiens
Protein name: Leucine-rich repeat and fibronectin type-III domain-containing protein 5

Receptors in cell-cell communication lists:
PTPRD (Receptor-type tyrosine-protein phosphatase delta): listed by CellChatDB v2, CellPhoneDB v5, ConnectomeDB2025, ICELLNET v2, NicheNet v2, OmniPath ligrecextra; PTPR signalling; cell-cell contact; Signaling by Leucine Rich Repeat And Fibronectin; ligand-receptor; Cell adhesion; stimulation; PMID 29674953, 23916315, 29100073, 34966732, 32822567, 27225731, 29348579
PTPRF (Receptor-type tyrosine-protein phosphatase F): listed by CellChatDB v2, CellPhoneDB v5, ConnectomeDB2025, ICELLNET v2, NicheNet v2, OmniPath ligrecextra; PTPR signalling; cell-cell contact; Signaling by Leucine Rich Repeat And Fibronectin; ligand-receptor; Cell adhesion; stimulation; PMID 29674953, 23916315, 29100073, 34966732, 32822567, 27225731
PTPRS (Receptor-type tyrosine-protein phosphatase S): listed by CellChatDB v2, CellPhoneDB v5, ConnectomeDB2025, ICELLNET v2, NicheNet v2, OmniPath ligrecextra; PTPR signalling; cell-cell contact; Signaling by Leucine Rich Repeat And Fibronectin; ligand-receptor; Cell adhesion; stimulation; PMID 29674953, 23916315, 29100073, 34966732, 32822567, 27225731
LRFN5 (Leucine-rich repeat and fibronectin type-III domain-containing protein 5): listed by ConnectomeDB2025, connectomeDB2020; secreted ligand; inferred from the human pair; PMID 18227064
TIE1 (Tyrosine-protein kinase receptor Tie-1): listed by NicheNet v2
TNFRSF14 (Tumor necrosis factor receptor superfamily member 14): listed by NicheNet v2